13-HODE:NAD+ oxidoreductase
KEGG reaction R07058

## Equation
13(S)-HODE + NAD+ <=> 13-OxoODE + NADH + H+

## Compounds
* NAD+ (C00003, C21H28N7O14P2)
* NADH (C00004, C21H29N7O14P2)
* H+ (C00080, H)
* 13(S)-HODE (C14762, C18H32O3)
* 13-OxoODE (C14765, C18H30O3)

## Substrate-product pairs
* NAD+ / NADH (RC00001)
* 13(S)-HODE / 13-OxoODE (RC00241)

## Pathways
* Linoleic acid metabolism (map00591)

## Enzymes
* (EC 1.1.1.-)
